A lipid-related gene of Caenorhabditis elegans (LIPID MAPS Proteome Database).

Similarity: Belongs to the 2-oxoacid dehydrogenase family.
Similarity: Contains 1 lipoyl-binding domain.
GO function: dihydrolipoyllysine-residue succinyltransferase activity (IEA)
GO process: tricarboxylic acid cycle (IEA)
GO component: oxoglutarate dehydrogenase complex (IEA)
Domains: 2-oxo acid dehydrogenase, lipoyl-binding site; 2-oxoacid dehydrogenase acyltransferase, catalytic domain; Biotin/lipoyl attachment; Chloramphenicol acetyltransferase-like domain; Dihydrolipoamide succinyltransferase; Single hybrid motif

The entry described above is dlst-1, Protein DLST-1 (Caenorhabditis elegans).